MNXR193158: reaction in the MetaNetX namespace

Reaction: 1,17-dioxo-2,3-seco-androstan-3-oate + ATP + CoA = 1,17-dioxo-2,3-seco-androstan-3-oyl-CoA + diphosphate + AMP
Mass and charge balanced.
EC numbers: 6.2.1

The same reaction in each source database:
- MetaCyc RXN-21477: 1,17-dioxo-2,3-seco-androstan-3-oate + ATP + coenzyme A => 1,17-dioxo-2,3-seco-androstan-3-oyl-CoA + AMP + diphosphate
